Organism: Mycobacterium ulcerans (strain Agy99)

Member: Phosphomethylpyrimidine synthase, gene thiC (MUL_3600), UniProt A0PTS1, EC 4.1.99.17
  5-amino-1-(5-phospho-beta-D-ribosyl)imidazole + S-adenosyl-L-methionine = 4-amino-2-methyl-5-(phosphooxymethyl)pyrimidine + CO + 5'-deoxyadenosine + formate + L-methionine + 3 H(+) [RHEA:24840]
  Cofactors: [4Fe-4S] cluster
  Evidence for the pathway: by sequence model
Member: Thiazole synthase, gene thiG (MUL_2803), UniProt A0PRX9, EC 2.8.1.10
  [ThiS sulfur-carrier protein]-C-terminal-Gly-aminoethanethioate + 2-iminoacetate + 1-deoxy-D-xylulose 5-phosphate = [ThiS sulfur-carrier protein]-C-terminal Gly-Gly + 2-[(2R,5Z)-2-carboxy-4-methylthiazol-5(2H)-ylidene]ethyl phosphate + 2 H2O + H(+) [RHEA:26297]
  Location: Cytoplasm
  Function: Catalyzes the rearrangement of 1-deoxy-D-xylulose 5-phosphate (DXP) to produce the thiazole phosphate moiety of thiamine. Sulfur is provided by the thiocarboxylate moiety of the carrier protein ThiS. In vitro, sulfur can be provided by H(2)S.
  Evidence for the pathway: by sequence model

Sub-pathway: thiamine phosphate from 4-amino-2-methyl-5-diphosphomethylpyrimidine and 4-methyl-5-(2-phosphoethyl)-thiazole
Step 1 of 1: Thiamine-phosphate synthase, gene thiE (MUL_2806), UniProt A0PRY2, EC 2.5.1.3
  2-[(2R,5Z)-2-carboxy-4-methylthiazol-5(2H)-ylidene]ethyl phosphate + 4-amino-2-methyl-5-(diphosphooxymethyl)pyrimidine + 2 H(+) = thiamine phosphate + CO2 + diphosphate [RHEA:47844]
  2-(2-carboxy-4-methylthiazol-5-yl)ethyl phosphate + 4-amino-2-methyl-5-(diphosphooxymethyl)pyrimidine + 2 H(+) = thiamine phosphate + CO2 + diphosphate [RHEA:47848]
  4-methyl-5-(2-phosphooxyethyl)-thiazole + 4-amino-2-methyl-5-(diphosphooxymethyl)pyrimidine + H(+) = thiamine phosphate + diphosphate [RHEA:22328]
  Cofactors: Mg(2+)
  Evidence for the pathway: by sequence model

Pathway: thiamine diphosphate biosynthesis (cofactor biosynthesis) in Mycobacterium ulcerans (strain Agy99).
